dihydrozeatin-9-N-glucoside (cpd24525) in ModelSEED biochemistry

formula C16H25N5O6, charge 0, mass 383.0; SMILES C[C@H](CO)CCNc1ncnc2c1ncn2[C@H]1O[C@H](CO)[C@@H](O)[C@H](O)[C@H]1O; InChIKey DRPMMLWYLAPTPK-JSYMRTRDSA-N

MetaCyc CPD-4616

Formed in:
- Dihydrozeatin + UDP-GLUCOSE <=> UDP + H+ + dihydrozeatin-9-N-glucoside (rxn23983, EC 2.4.1.-)
- UDP-glucose + Dihydrozeatin <=> UDP + H+ + dihydrozeatin-9-N-glucoside (rxn23984, EC 2.4.1.-)
Consumed in:
- dihydrozeatin-9-N-glucoside + UDP-GLUCOSE <=> UDP + H+ + dihydrozeatin-9-N-glucoside-O-glucoside (rxn24005, EC 2.4.1.-)
- UDP-glucose + dihydrozeatin-9-N-glucoside <=> UDP + H+ + dihydrozeatin-9-N-glucoside-O-glucoside (rxn24006, EC 2.4.1.-)